Organism: Mus musculus
Source: MouseCyc (gene list; steps from MetaCyc)

Reaction steps:
1. glyoxylate + L-alanine <=> glycine + pyruvate (EC 2.6.1.44)

Genes (2): Agxt, Agxt2

The pathway described above is: glycine biosynthesis III

Identifier: GLYSYN-ALA-PWY
Pathway class: Glycine Biosynthesis
Expected taxonomic range: Bacteria; Archaea; Eukaryota
References: PMID 9398220, 14745783

Summary (from the reference record of this pathway):
General Background

Saccharomyces cerevisiae can biosynthesize glycine via three different pathways.

When the cells are grown with glucose as the carbon source, two alternative pathways operate. In one pathway L-threonine aldolase, encoded by GLY1, produces glycine from L-threonine (which is produced from the glycolytic intermediate oxaloacetate) (see glycine biosynthesis IV). In the other pathway glycine is formed from L-serine (a product of 3-phospho-D-glycerate, another glycolytic intermediate) via two serine hydroxymethyltransferases - a cytosolic enzyme (SHMT2) and a mitochondrial enzyme (SHMT1) (see glycine biosynthesis I). The two isoforms are reported to work in opposite directions, depending on the culture conditions [PMID 9398220].

When the cells are grown with a non-fermentable carbon source, such as ethanol and acetate, glycine is produced from glyoxylate, a product of the glyoxylate cycle, by the enzyme alanine--glyoxylate aminotransferase 1 (see glycine biosynthesis III).

About This Pathway

alanine--glyoxylate aminotransferase 1 is one of three different enzymes used for glycine synthesis in Saccharomyces cerevisiae. This enzyme is active only during growth on non-fermentable carbon sources, and enables Saccharomyces cerevisiae to grow on ethanol as sole carbon source, by alleviating the need for glycolytic intermediates as the precursors for glycine [PMID 14745783].

Alanine--glyoxylate transaminase is widely distributed, and has been documented in archaea, bacteria and eukaryota.
